# WNT7B
Organism: Homo sapiens
Protein name: Protein Wnt-7b

Ligands in cell-cell communication lists:
1. CER1 (Cerberus): listed by OmniPath ligrecextra; inhibition
2. DKK1 (Dickkopf-related protein 1): listed by OmniPath ligrecextra; inhibition; PMID 11448771, 17804805, 22807036
3. DKK2 (Dickkopf-related protein 2): listed by OmniPath ligrecextra; inhibition
4. DKK4 (Dickkopf-related protein 4): listed by OmniPath ligrecextra; inhibition
5. DRAXIN (Draxin): listed by OmniPath ligrecextra; inhibition
6. FRZB (Secreted frizzled-related protein 3): listed by OmniPath ligrecextra; inhibition
7. IGFBP4 (Insulin-like growth factor-binding protein 4): listed by OmniPath ligrecextra; inhibition
8. NOTUM (Palmitoleoyl-protein carboxylesterase NOTUM): listed by OmniPath ligrecextra; inhibition
9. PORCN (Protein-serine O-palmitoleoyltransferase porcupine): listed by OmniPath ligrecextra; stimulation; PMID 10866835
10. RSPO1 (R-spondin-1): listed by OmniPath ligrecextra; stimulation
11. RSPO2 (R-spondin-2): listed by OmniPath ligrecextra; stimulation
12. RSPO3 (R-spondin-3): listed by OmniPath ligrecextra; stimulation
13. RSPO4 (R-spondin-4): listed by OmniPath ligrecextra; stimulation
14. SERPINF1 (Pigment epithelium-derived factor): listed by OmniPath ligrecextra; inhibition
15. SFRP1 (Secreted frizzled-related protein 1): listed by OmniPath ligrecextra; inhibition
16. SFRP2 (Secreted frizzled-related protein 2): listed by OmniPath ligrecextra; inhibition
17. SFRP4 (Secreted frizzled-related protein 4): listed by OmniPath ligrecextra; inhibition
18. SFRP5 (Secreted frizzled-related protein 5): listed by OmniPath ligrecextra; inhibition
19. SOST (Sclerostin): listed by OmniPath ligrecextra; inhibition
20. SOSTDC1 (Sclerostin domain-containing protein 1): listed by OmniPath ligrecextra; inhibition
21. WIF1 (Wnt inhibitory factor 1): listed by OmniPath ligrecextra; inhibition